echinulin biosynthetic gene cluster (FunBGCs FBGC00402)

Organism: Aspergillus ruber CBS 135680
Core enzymes: NRPS, PT (DMATS), PT (DMATS)

Genes, in cluster order
- EchPT1 (EURHEDRAFT_448612; XP_040642430.1): DMATS-type prenyltransferase EchPT1
- EYE98743 (EURHEDRAFT_383835; XP_040642431.1): major facilitator superfamily transporter EYE98743
- EchPS (EURHEDRAFT_472053; XP_040642432.1): nonribosomal peptide synthetase EchPS
- EchP450 (EURHEDRAFT_409075; XP_040642433.1): cytochrome P450 monooxygenase EchP450
- EchPT2 (EURHEDRAFT_448141; XP_040642434.1): DMATS-type prenyltransferase EchPT2
- EYE98747 (EURHEDRAFT_528589; XP_040642435.1): glycosyl hydrolase EYE98747
- EYE98748 (EURHEDRAFT_409077; XP_040642436.1): dehydrogenase EYE98748

References: PMID 29072465, doi:10.1021/acs.orglett.7b02926